Chorismate biosynthesis in Actinobacillus pleuropneumoniae serotype 7 (strain AP76)

Class: Metabolic intermediate biosynthesis

Sub-pathway: chorismate from D-erythrose 4-phosphate and phosphoenolpyruvate
Step 2 of 7: 3-dehydroquinate synthase, gene aroB (APP7_0195), UniProt B3H035, EC 4.2.3.4
  7-phospho-2-dehydro-3-deoxy-D-arabino-heptonate = 3-dehydroquinate + phosphate [RHEA:21968]
  Cofactors: Co(2+), Zn(2+), NAD(+)
  Location: Cytoplasm
  Function: Catalyzes the conversion of 3-deoxy-D-arabino-heptulosonate 7-phosphate (DAHP) to dehydroquinate (DHQ).
  Evidence for the pathway: by sequence model
Step 3 of 7: 3-dehydroquinate dehydratase, gene aroQ (APP7_1952), UniProt B3GZB8, EC 4.2.1.10
  3-dehydroquinate = 3-dehydroshikimate + H2O [RHEA:21096]
  Evidence for the pathway: by sequence model
Step 4 of 7: Shikimate dehydrogenase (NADP(+)), gene aroE (APP7_1197), UniProt B3GY26, EC 1.1.1.25
  shikimate + NADP(+) = 3-dehydroshikimate + NADPH + H(+) [RHEA:17737]
  Function: Involved in the biosynthesis of the chorismate, which leads to the biosynthesis of aromatic amino acids. Catalyzes the reversible NADPH linked reduction of 3-dehydroshikimate (DHSA) to yield shikimate (SA).
  Evidence for the pathway: by sequence model
Step 6 of 7: 3-phosphoshikimate 1-carboxyvinyltransferase, gene aroA (APP7_0741), UniProt B3GXD4, EC 2.5.1.19
  3-phosphoshikimate + phosphoenolpyruvate => 5-O-(1-carboxyvinyl)-3-phosphoshikimate + phosphate [RHEA:21256]
  Location: Cytoplasm
  Evidence for the pathway: by sequence model
Step 7 of 7: Chorismate synthase, gene aroC (APP7_0791), UniProt B3GXI4, EC 4.2.3.5
  5-O-(1-carboxyvinyl)-3-phosphoshikimate = chorismate + phosphate [RHEA:21020]
  Cofactors: FMNH2
  Evidence for the pathway: by sequence model
